An enzyme

Reaction:
* S-adenosyl-L-methionine + cytosine1402 in 16S rRNA = S-adenosyl-L-homocysteine + N4-methylcytosine1402 in 16S rRNA

Substrates:
* S-adenosyl-L-methionine; cytosine1402 in 16S rRNA

Products:
* S-adenosyl-L-homocysteine; N4-methylcytosine1402 in 16S rRNA

The enzyme described above: 16S rRNA (cytosine1402-N4)-methyltransferase
EC 2.1.1.199
Class: Transferases > Transferring one-carbon groups > Methyltransferases
Systematic name: S-adenosyl-L-methionine:16S rRNA (cytosine1402-N4)-methyltransferase
Also called: RsmH; MraW

Comment:
* RsmH catalyses the N4-methylation of cytosine1402 and RsmI (EC 2.1.1.198) catalyses the 2'-O-methylation of cytosine1402 in 16S rRNA. Both methylations are necessary for efficient translation initiation at the UUG and GUG codons.

Orthologs:
* 16S rRNA (cytosine1402-N4)-methyltransferase (mraW, rsmH, K03438): E. coli rsmH

History:
* EC 2.1.1.199 created 2010

References:
* Kimura S and Suzuki T. Fine-tuning of the ribosomal decoding center by conserved methyl-modifications in the Escherichia coli 16S rRNA. Nucleic Acids Res 38:1341-52 (2010) PMID:19965768
